Organism: Homo sapiens
Type: enzyme
Location: Nucleus
General function: Involved in sequence-specific DNA binding transcription factor activity
Specific function: Orphan nuclear receptor. Binds DNA as a monomer to hormone response elements (HRE) containing a single core motif half-site preceded by a short A-T-rich sequence. This isomer binds to the consensus sequence 5'-[AT][TA]A[AT][CGT]TAGGTCA-3'. Regulates a number of genes involved in lipid metabolism such as apolipoproteins AI, APOA5, CIII, CYP71 and PPARgamma, in cerebellum and photoreceptor development including PCP2, OPN1SW, OPN1SM AND ARR3, in circadian rhythm with BMAL1, and skeletal muscle development with MYOD1. Possible receptor for cholesterol or one of its derivatives
Domains: Hormone_recep (PF00104), zf-C4 (PF00105)

Associated metabolites
Cholesterol (PMID 17139284, 17016423, 10592235)

Gene Ontology
Component: nucleus; intracellular membrane-bounded organelle; membrane-bounded organelle; organelle
Function: ion binding; sequence-specific dna binding transcription factor activity; steroid hormone receptor activity; ligand-dependent nuclear receptor activity; sequence-specific dna binding; cation binding; metal ion binding; binding; transition metal ion binding; zinc ion binding; molecular transducer activity; signal transducer activity; nucleic acid binding; receptor activity; dna binding
Process: biological regulation; regulation of biological process; regulation of metabolic process; regulation of macromolecule metabolic process; regulation of gene expression; regulation of transcription; regulation of transcription, dna-dependent

References
PMID 15489334, PMID 16959974, PMID 7926749, PMID 7916608, PMID 9862959, PMID 11554739, PMID 11053433, PMID 14570920, PMID 15790933, PMID 15781255, PMID 17512500, PMID 18658046, PMID 18005000, PMID 19041634, PMID 12467577, PMID 14722075

Protein: Nuclear receptor ROR-alpha (gene RORA, UniProt P35398, HMDBP02591, locus 15q22.2); also called Nuclear receptor RZR-alpha, Nuclear receptor subfamily 1 group F member 1, Retinoid-related orphan receptor-alpha